Pathway: N-acetylneuraminate degradation
Organism: Oenococcus oeni (strain ATCC BAA-331 / PSU-1)

Class: Amino-sugar metabolism

Sub-pathway: D-fructose 6-phosphate from N-acetylneuraminate
Step 5 of 5: Glucosamine-6-phosphate deaminase, gene nagB (OEOE_0644), UniProt Q04G36, EC 3.5.99.6
  alpha-D-glucosamine 6-phosphate + H2O = beta-D-fructose 6-phosphate + NH4(+) [RHEA:12172]
  Function: Catalyzes the reversible isomerization-deamination of glucosamine 6-phosphate (GlcN6P) to form fructose 6-phosphate (Fru6P) and ammonium ion.
  Evidence for the pathway: by sequence model
